MNXR203091: reaction in the MetaNetX namespace

Reaction: GDP + a ribonucleoside 5'-triphosphate = GTP + a ribonucleoside 5'-diphosphate
Not balanced or not checked.
Compounds:
- GDP (MNXM1103285; chebi:58189), C10H12N5O11P2, charge -3, SMILES NC1=NC2=C(N=CN2[C@@H]2O[C@H](COP(=O)([O-])OP(=O)([O-])[O-])[C@@H](O)[C@H]2O)C(=O)N1
- a ribonucleoside 5'-triphosphate (MNXM729013; chebi:61557), C5H8O13P3*, charge -4, SMILES [*][C@@H]1O[C@H](COP(=O)([O-])OP(=O)([O-])OP(=O)([O-])[O-])[C@@H](O)[C@H]1O
- GTP (MNXM1103553; chebi:37565), C10H12N5O14P3, charge -4, SMILES NC1=NC2=C(N=CN2[C@@H]2O[C@H](COP(=O)([O-])OP(=O)([O-])OP(=O)([O-])[O-])[C@@H](O)[C@H]2O)C(=O)N1
- a ribonucleoside 5'-diphosphate (MNXM735700; chebi:57930), C5H8O10P2*, charge -3, SMILES [*][C@@H]1O[C@H](COP(=O)([O-])OP(=O)([O-])[O-])[C@@H](O)[C@H]1O

The same reaction in each source database:
- Rhea 79879: a ribonucleoside 5'-diphosphate + GTP = a ribonucleoside 5'-triphosphate + GDP
